RES 701-1
Fundulus heteroclitus, Comparative Toxicogenomics Database, MeSH C087120

Effects on cell and tissue processes:
- RES 701-1 inhibits the reaction [[sodium arsenite results in increased excretion] which results in increased transport of Texas red], in Kidney Tubules, Proximal (PMID 36201872)
